# TPP regulon

Organism: Laribacter hongkongensis HLHK9
Source: RegPrecise 3
Regulator type: RNA regulatory element
Size: 4 genes in 1 operons
Method: comparative genomics reconstruction; positions are relative to the first gene's start codon

Regulated operons:
Operon thiM-thiE-thiD-thiC
  Element: CAACCGTGACTCGGG... at -151 (score 50.7)
  thiM (LHK_02662): Hydroxyethylthiazole kinase (EC 2.7.1.50)
  thiE (LHK_02661): Thiamin-phosphate pyrophosphorylase (EC 2.5.1.3)
  thiD (LHK_02660): Phosphomethylpyrimidine kinase (EC 2.7.4.7)
  thiC (LHK_02659): Thiamin biosynthesis protein ThiC

Biological process: Thiamine biosynthesis
Effector: Thiamine pyrophosphate
Regulator family: RF00059
Regulog: TPP - Various betaproteobacteria
